Neural crest cell migration enabled by supt16h Drer
GO-CAM causal activity model. Organism: Danio rerio.

Activities:
1. activity of supt16h [PMID 41556401]
   is causally upstream of or within neural crest cell migration [PMID 41556401]

2. activity of supt16h [PMID 41556401]
   is causally upstream of or within neural crest cell differentiation [PMID 41556401]

3. activity of supt16h [PMID 41556401]
   is causally upstream of or within regulation of oligodendrocyte differentiation [PMID 41556401]

4. activity of supt16h [PMID 41556401]
   is causally upstream of or within Schwann cell development [PMID 41556401]

Gene products: supt16h